Organism: Homo sapiens
Modification: cleavage

Substrates and sites (the sources may list a subunit or partner of the modifying enzyme):
- APP: Asp616 [SIGNOR; PMID 10438520]
- LMNA: Asp230 [HPRD; PMID 11953316, 8978814]
- NEDD4: Asp179 [HPRD; PMID 9593687]; Asp526 [HPRD; PMID 9593687]
- PCYT1A: Asp28 [HPRD; PMID 12052891]
- PSEN1: Asp333 [HPRD, SIGNOR; PMID 10069390]; Asp345 [SIGNOR; PMID 10069390]
- PSEN2: Asp326 [SIGNOR; PMID 10069390]; Asp328 [HPRD; PMID 10069390, 9219695, 9990034]; Asp329 [HPRD, SIGNOR; PMID 10069390, 9219695, 9990034]
- SATB1: Asp254 [HPRD; PMID 11463840]
- VIM: Asp259 [HPRD; PMID 10469173, 11423904, 11514563]

Enzyme: CASP6
Protein name: Caspase-6